thiosulfate dehydrogenase
Rhea reaction RHEA:20549

Enzyme classification: EC 1.8.2.2, thiosulfate dehydrogenase
Equation: 2 thiosulfate + 2 Fe(III)-[cytochrome c] = tetrathionate + 2 Fe(II)-[cytochrome c] + 2 H(+)
Left side:
- 2 x thiosulfate [trioxidosulfanidosulfate(1−)]: CHEBI:33542; formula HO3S2, charge -1; SMILES O=S(=O)([O-])S
- 2 x Fe(III)-[cytochrome c]: GENERIC:14399; reactive part Fe(3+) (CHEBI:29034)
Right side:
- tetrathionate [tetrathionate(2−)]: CHEBI:15226; formula O6S4, charge -2; SMILES O=S(=O)([O-])SSS(=O)(=O)[O-]
- 2 x Fe(II)-[cytochrome c]: GENERIC:10350; reactive part Fe(2+) (CHEBI:29033)
- 2 x H(+) [hydron]: CHEBI:15378; formula H, charge 1; SMILES [H+]
Reaction SMILES (left to right): [H]SS(=O)(=O)[O-].[H]SS(=O)(=O)[O-].[Fe+3].[Fe+3]>>O=S(=O)([O-])SSS(=O)(=O)[O-].[Fe+2].[Fe+2].[H+].[H+]
Status: approved, chemically balanced.
Gene Ontology function: GO:0050338 thiosulfate dehydrogenase activity
Cross-references: MetaCyc THIOSULFATE-DEHYDROGENASE-RXN; KEGG R00029
Comment: Published in: Lu, W.-P. and Kelly, D.P. Cellular location and partial purification of the 'thiosulphate-oxidizing enzyme' and 'trithionate hydrolase' from Thiobacillus tepidarius. J. Gen. Microbiol. 134 (1988) 877–885.

Enzymes curated in Swiss-Prot (4 proteins, 4 organisms):
- Allochromatium vinosum (strain ATCC 17899 / DSM 180 / NBRC 103801 / NCIMB 10441 / D) (Chromatium vinosum): tsdA, Thiosulfate dehydrogenase (D3RVD4; experimental; PMID:16995898, PMID:22779704)
- Psychrobacter arcticus (strain DSM 17307 / VKM B-2377 / 273-4): tsdA, Thiosulfate dehydrogenase (Q4FQB7; experimental; PMID:22779704)
- Stutzerimonas stutzeri (strain A1501) (Pseudomonas stutzeri): tsdA, Thiosulfate dehydrogenase (A4VND8; experimental; PMID:22779704)
- Thiomonas intermedia (strain K12) (Thiobacillus intermedius): tsdA, Thiosulfate dehydrogenase (D5WYQ5; experimental; PMID:22779704)

Literature: PMID:23421726, PMID:25673691, PMID:27694441, PMID:22779704, PMID:16995898
